Biotin metabolism in an unnamed organism
Subsystem of iRhto1108C (BioModels MODEL2408140001), a genome-scale metabolic model of an unnamed organism. It holds 4 reactions and 3 genes.
The model assigns no subsystems; reactions are grouped by the KEGG pathway of their KEGG reaction, so a group may be only a fragment of its pathway.

1. biotin-[acetyl-CoA-carboxylase] ligase (BACCL_c), EC 6.3.4.9
   ATP + biotin + H+ -> biotinyl-5'-AMP + diphosphate  (cytoplasm)
   Genes: BPL1 [rt8036]

2. 8-amino-7-oxononanoate synthase (AOXS_c), EC 2.3.1.47
   L-alanine + H+ + pimeloyl-CoA -> 8-amino-7-oxononanoate + CO2 + CoA  (cytoplasm)
   Genes: rt4368

3. adenosylmethionine-8-amino-7-oxononanoate transaminase (AMAOTr_c), EC 2.6.1.62
   8-amino-7-oxononanoate + S-adenosyl-L-methionine <-> S-adenosyl-4-methylthio-2-oxobutanoate + 7,8-diaminononanoate  (cytoplasm)
   Genes: BIO3 [rt4363]

4. dethiobiotin synthase (DBTS_c), EC 6.3.3.3
   ATP + CO2 + 7,8-diaminononanoate -> ADP + dethiobiotin + 3 H+ + phosphate  (cytoplasm)
   Genes: unknown gene

Genes: BIO3, BPL1, rt4368